An enzyme

Reaction
- adenine37 in tRNAAla + H2O = hypoxanthine37 in tRNAAla + NH3

Reactions in KEGG
- tRNA(Ala) adenine + H2O <=> tRNA(Ala) hypoxanthine + Ammonia (R10231)

Substrates
- adenine37 in tRNAAla; H2O

Products
- hypoxanthine37 in tRNAAla; NH3

This enzyme is tRNAAla(adenine37) deaminase.
EC 3.5.4.34
Class: Hydrolases > Acting on carbon-nitrogen bonds, other than peptide bonds > In cyclic amidines
Systematic name: tRNAAla(adenine37) aminohydrolase
Also called: ADAT1; Tad1p

Comment
- The enzyme deaminates adenosine37 to inosine in eukaryotic tRNAAla [1]. tRNA editing is strictly dependent on Mg2+ [2].

Orthologs
- tRNA-specific adenosine deaminase 1 (TAD1, ADAT1, K15440): human ADAT1; budding yeast TAD1; Arabidopsis AT1G01760

History
- EC 3.5.4.34 created 2013

References
- Maas S et al. Identification and characterization of a human tRNA-specific adenosine deaminase  related to the ADAR family of pre-mRNA editing enzymes. Proc Natl Acad Sci U S A 96:8895-900 (1999) PMID:10430867
- Gerber A et al. Tad1p, a yeast tRNA-specific adenosine deaminase, is related to the mammalian pre-mRNA editing enzymes ADAR1 and ADAR2. EMBO J 17:4780-9 (1998) PMID:9707437
- Keegan LP et al. The properties of a tRNA-specific adenosine deaminase from Drosophila melanogaster support an evolutionary link between pre-mRNA editing and tRNA modification. Mol Cell Biol 20:825-33 (2000) PMID:10629039
